Pathway: L-histidine degradation into L-glutamate
Organism: Gallus gallus (Chicken)

Class: Amino-acid degradation

Sub-pathway: L-glutamate from N-formimidoyl-L-glutamate (transferase route)
Step 1 of 1: Formimidoyltransferase-cyclodeaminase, gene FTCD, UniProt Q9YH58, EC 2.1.2.5, 4.3.1.4
  N-formimidoyl-L-glutamate + (6S)-5,6,7,8-tetrahydrofolate => 5-formimidoyltetrahydrofolate + L-glutamate [RHEA:15097] PMID:9677386
  5-formimidoyltetrahydrofolate + 2 H(+) => (6R)-5,10-methenyltetrahydrofolate + NH4(+) [RHEA:22736] PMID:9677386
  Location: Cytoplasm, cytosol. Golgi apparatus. Cytoplasm, cytoskeleton, microtubule organizing center, centrosome, centriole
  Function: Folate-dependent enzyme, that displays both transferase and deaminase activity. Serves to channel one-carbon units from formiminoglutamate to the folate pool.
  Function: Binds and promotes bundling of vimentin filaments originating from the Golgi.
  Evidence for the pathway: curator inference (PMID:9677386)
